Text mining of the figure suggests these Homo sapiens genes: ESCO2

Caption: Isoprene synthesis pathway (a) and gene clusters used in this study (b). The light and dark gray arrows represent the wild-type isoprene synthase (PtispS) from Populus trichocarpa and its codon-optimized ispS (sPtispS) for expression in Escherichia coli, respectively. The white and dark gray ovals indicate the original RBS of the pTrc99A vector and the modified RBS with higher ribosomal affinity, respectively. The white arrows represent the genes of the MVA pathway (mvaK1, mvaD, and mvaK2 from Streptococcus pneumoniae; mvaE and mvaS from Enterococcus faecalis; and idi from Escherichia coli)
Paper: Isoprene production by Escherichia coli through the exogenous mevalonate pathway with reduced formation of fermentation byproducts. Jung-Hun Kim, et al. Microb Cell Fact. 2016;15:214. PMC5180398, Fig. 1
Pathway figure: Isoprene synthesis pathway (a) and gene clusters used in this study (b)
